Olfr54 (MGI:MGI:1333750)
Organism: Mus musculus
Type: Gene Ontology causal activity model

Annotated activities:
- Or1x2 acts causally upstream of or within sensory perception of smell [PMID 14611657]
- Or1x2 acts causally upstream of or within G protein-coupled receptor signaling pathway [PMID 14611657]
- Or1x2 has olfactory receptor activity [PMID 14611657]
Other statements:
- Or1x2 (located in membrane) [PMID 14611657]